Automatic matches of the figure's words to Homo sapiens gene names (unchecked): BAX, NOTCH3, HES1

Caption: Diagram of the roles of miR-206 in hepatocellular carcinoma (HCC) HepG2 cells. First, miR-206 overexpression downregulated Notch3 expression and, in turn, Bax was expression increased, Bcl-2 expression was reduced, which activated caspase-3 and induced cellular apoptosis through mitochondrial apoptotic signaling. Moreover, the decreased Notch3 expression resulted in the downregulation of Hes1 and the upregulation of p57 expression, and induced cell cycle G1 phase blockage in the HepG2 cells. In addition, miR-206 inhibited cell migration through the Notch3-matrix metalloproteinase-9 (MMP-9) pathway.
Paper: MicroRNA-206 overexpression promotes apoptosis, induces cell cycle arrest and inhibits the migration of human hepatocellular carcinoma HepG2 cells. WEIWEI LIU, et al. Int J Mol Med. 2014 Aug;34(2):420-428. PMC4094593, F9
Pathway figure: Diagram of the roles of miR-206 in hepatocellular carcinoma (HCC) HepG2 cells
